Purine nucleotide biosynthesis in Edwardsiella ictaluri (strain 93-146)

Class: Purine metabolism

Regulator: HTH-type transcriptional repressor PurR, gene purR (NT01EI_2110), UniProt C5BE45
  Function: Is the main repressor of the genes involved in the de novo synthesis of purine nucleotides, regulating purB, purC, purEK, purF, purHD, purL, purMN and guaBA expression. PurR is allosterically activated to bind its cognate DNA by binding the purine corepressors, hypoxanthine or guanine, thereby effecting transcription repression.
